Regulated entity: spermidine
Type: small molecule
Organism: Homo sapiens
Identifier: CHEBI:16610

Curated causal relations that act on it:
- ODC1 (Ornithine decarboxylase) up-regulates the quantity of spermidine (small molecule) by chemical modification.
  Evidence (PMID 14617280; Homo sapiens): Arginase generates ornithine, an aminoacid that can be further metabolized to proline via ornithine aminotransferase and to polyamines via ornithine decarboxylase (ODC)